Anatomical Therapeutic Chemical (ATC) Classification (part 7 of 15)
KEGG BRITE hierarchy br08303

## H SYSTEMIC HORMONAL PREPARATIONS, EXCL. SEX HORMONES AND INSULINS
        D00751 Methylprednisolone sodium succinate (JAN/USP)
        D00979 Methylprednisolone acetate (JAN/USP)
        D05000 Methylprednisolone hemisuccinate (USP)
        D05001 Methylprednisolone sodium phosphate (USAN)
        D05002 Methylprednisolone suleptanate (USAN/INN)
        D07203 Methylprednisolone aceponate (INN)
      H02AB05 Paramethasone [DG:DG00508]
        D07464 Paramethasone (INN)
        D01229 Paramethasone acetate (JAN/USAN)
      H02AB06 Prednisolone [DG:DG00093]
        D00472 Prednisolone (JP19/USP/INN)
        D00980 Prednisolone acetate (JP19/USP/INN)
        D00981 Prednisolone sodium phosphate (JP19/USP)
        D00982 Prednisolone tebutate (JAN/USP)
        D01239 Prednisolone sodium succinate (JP19/USP)
        D01998 Prednisolone farnesylate (JAN)
        D02156 Prednisolone hemisuccinate (USP)
        D03301 Prednisolone valerate acetate (JAN)
        D08412 Prednisolone pivalate
        D08413 Prednisolone sodium metazoate (USAN)
        D08414 Prednisolone 21-(sodium tetrahydrophthalate)
        D08415 Prednisolone steaglate (BAN)
      H02AB07 Prednisone [DG:DG00094]
        C07370 Prednisone
        D00473 Prednisone (USP)
        D08416 Prednisone acetate
      H02AB08 Triamcinolone [DG:DG00010]
        D00385 Triamcinolone (JP19/USP/INN)
        D00983 Triamcinolone acetonide (JP19/USP)
        D00984 Triamcinolone diacetate (JAN/USP)
        D00985 Triamcinolone hexacetonide (USP/INN)
        D06216 Triamcinolone acetonide sodium phosphate (USAN)
      H02AB09 Hydrocortisone [DG:DG00012]
        D00088 Hydrocortisone (JP19/USP/INN)
        D00165 Hydrocortisone acetate (JP19/USP)
        D00976 Hydrocortisone cypionate
        D00977 Hydrocortisone sodium phosphate (JP19/USP)
        D00978 Hydrocortisone sodium succinate (JP19/USP)
        D01442 Hydrocortisone succinate (JP19)
        D01619 Hydrocortisone butyrate (JP19/USP)
        D01886 Hydrocortisone probutate (USAN)
        D02288 Hydrocortisone valerate (USP)
        D04467 Hydrocortisone hemisuccinate (USP)
        D06876 Hydrocortisone aceponate (INN)
        D09796 Hydrocortisone caproate (JAN)
      H02AB10 Cortisone [DG:DG00509]
        D07749 Cortisone (INN)
        D00973 Cortisone acetate (JP19/USP)
      H02AB11 Prednylidene
        D07230 Prednylidene (INN)
      H02AB12 Rimexolone
        D05729 Rimexolone (USP/INN)
      H02AB13 Deflazacort
        D03671 Deflazacort (USAN/INN)
      H02AB14 Cloprednol
        D03561 Cloprednol (USAN/INN)
      H02AB15 Meprednisone
        D06673 Meprednisone (USP/INN)
      H02AB17 Cortivazol
        D03594 Cortivazol (USAN)
      H02AB18 Vamorolone
        D11000 Vamorolone (USAN/INN)
  H02B CORTICOSTEROIDS FOR SYSTEMIC USE, COMBINATIONS
    H02BX Corticosteroids for systemic use, combinations
      H02BX01 Methylprednisolone, combinations
  H02C ANTIADRENAL PREPARATIONS
    H02CA Anticorticosteroids
      H02CA01 Trilostane
        D01180 Trilostane (JAN/USAN)
      H02CA02 Osilodrostat [DG:DG02839]
        D11061 Osilodrostat (USAN/INN)
        D11062 Osilodrostat phosphate (JAN/USAN)
      H02CA03 Ketoconazole
        D00351 Ketoconazole (JP19/USP)
      H02CA04 Levoketoconazole
        D10950 Levoketoconazole (USAN/INN)
H03 THYROID THERAPY
  H03A THYROID PREPARATIONS
    H03AA Thyroid hormones
      H03AA01 Levothyroxine sodium
        D11113 Levothyroxine sodium (INN)
        D01010 Levothyroxine sodium (USP)
      H03AA02 Liothyronine sodium
        D01011 Liothyronine sodium (JP19/USP)
      H03AA03 Combinations of levothyroxine and liothyronine
      H03AA04 Tiratricol
        D07214 Tiratricol (USAN/INN)
      H03AA05 Thyroid gland preparations
      H03AA51 Levothyroxine sodium and iodine compounds
  H03B ANTITHYROID PREPARATIONS
    H03BA Thiouracils
      H03BA01 Methylthiouracil
        D07231 Methylthiouracil (INN)
      H03BA02 Propylthiouracil
        D00562 Propylthiouracil (JP19/USP/INN)
      H03BA03 Benzylthiouracil
        D07519 Benzylthiouracil
    H03BB Sulfur-containing imidazole derivatives
      H03BB01 Carbimazole
        D07616 Carbimazole (INN)
      H03BB02 Thiamazole
        D00401 Methimazole (USP)
      H03BB52 Thiamazole, combinations
    H03BC Perchlorates
      H03BC01 Potassium perchlorate
        D07232 Potassium perchlorate (USP)
    H03BX Other antithyroid preparations
      H03BX01 Diiodotyrosine
        C01060 3,5-Diiodo-L-tyrosine
      H03BX02 Dibromotyrosine
        D08659 3,5-Dibromo-L-tyrosine
  H03C IODINE THERAPY
    H03CA Iodine therapy
H04 PANCREATIC HORMONES
  H04A GLYCOGENOLYTIC HORMONES
    H04AA Glycogenolytic hormones
      H04AA01 Glucagon [DG:DG00511]
        D00116 Glucagon (USP/INN)
        D02118 Glucagon hydrochloride
      H04AA02 Dasiglucagon [DG:DG03173]
        D11359 Dasiglucagon (USAN)
        D12314 Dasiglucagon hydrochloride
H05 CALCIUM HOMEOSTASIS
  H05A PARATHYROID HORMONES AND ANALOGUES
    H05AA Parathyroid hormones and analogues [DG:DG01661]
      H05AA01 Parathyroid gland extract
      H05AA02 Teriparatide [DG:DG00512]
        D06078 Teriparatide (USP/INN)
        D03358 Teriparatide acetate (JAN)
        D06546 Teriparatide acetate (USAN)
      H05AA03 Parathyroid hormone
        D05364 Parathyroid hormone (human) (USAN)
      H05AA04 Abaloparatide [DG:DG03050]
        D10885 Abaloparatide (USAN/INN)
        D11563 Abaloparatide acetate (JAN)
      H05AA05 Palopegteriparatide
        D12395 Palopegteriparatide (JAN/USAN/INN)
  H05B ANTI-PARATHYROID AGENTS
    H05BA Calcitonin preparations
      H05BA01 Calcitonin (salmon synthetic)
        D00249 Calcitonin salmon (JP19/USP/INN)
      H05BA02 Calcitonin (pork natural)
      H05BA03 Calcitonin (human synthetic)
      H05BA04 Elcatonin
        D03287 Elcatonin (JP19/INN)
    H05BX Other anti-parathyroid agents
      H05BX01 Cinacalcet [DG:DG00513]
        D03504 Cinacalcet (USAN)
        D03505 Cinacalcet hydrochloride (JAN/USAN)
      H05BX02 Paricalcitol
        D00930 Paricalcitol (JAN/USP/INN)
      H05BX03 Doxercalciferol
        D01009 Doxercalciferol (USAN/INN)
      H05BX04 Etelcalcetide [DG:DG01856]
        D10676 Etelcalcetide (USAN/INN)
        D10677 Etelcalcetide hydrochloride (JAN/USAN)
      H05BX05 Calcifediol [DG:DG00124]
        C01561 Calcidiol
        D00122 Calcifediol (USP/INN)
      H05BX06 Evocalcet
        D11063 Evocalcet (JAN/INN)

## J ANTIINFECTIVES FOR SYSTEMIC USE
J01 ANTIBACTERIALS FOR SYSTEMIC USE
  J01A TETRACYCLINES
    J01AA Tetracyclines [DG:DG01197]
      J01AA01 Demeclocycline [DG:DG00396]
        D03680 Demeclocycline (USP)
        D00290 Demeclocycline hydrochloride (USP)
      J01AA02 Doxycycline [DG:DG00008]
        D07876 Doxycycline (INN)
        D00307 Doxycycline (USP)
        D02129 Doxycycline hyclate (USP)
        D03903 Doxycycline calcium (USP)
        D03904 Doxycycline fosfatex (USAN)
        D07877 Doxycycline hydrochloride
      J01AA03 Chlortetracycline [DG:DG00007]
        D07689 Chlortetracycline (INN)
        D02255 Chlortetracycline hydrochloride (JAN/USP)
        D03477 Chlortetracycline bisulfate (USP)
      J01AA04 Lymecycline
        D06884 Lymecycline (INN)
      J01AA05 Metacycline [DG:DG00514]
        D04972 Methacycline (USAN)
        D00849 Methacycline hydrochloride (JAN/USP)
      J01AA06 Oxytetracycline [DG:DG00397]
        C06624 Oxytetracycline
        D00205 Oxytetracycline (JAN/USP/INN)
        D01596 Oxytetracycline hydrochloride (JP19/USP)
        D05322 Oxytetracycline calcium (USP)
      J01AA07 Tetracycline [DG:DG00005]
        D00201 Tetracycline (JAN/USP/INN)
        D02122 Tetracycline hydrochloride (JP19/USP)
        D06098 Tetracycline metaphosphate (JAN)
      J01AA08 Minocycline [DG:DG00009]
        D05045 Minocycline (USAN/INN)
        D00850 Minocycline hydrochloride (JP19/USP)
      J01AA09 Rolitetracycline [DG:DG00515]
        D02282 Rolitetracycline (JAN/USAN/INN)
        D01486 Rolitetracycline nitrate (JAN/USAN)
      J01AA10 Penimepicycline
        D07233 Penimepicycline (INN)
      J01AA11 Clomocycline
        D06885 Clomocycline (INN)
      J01AA12 Tigecycline
        D01079 Tigecycline (JAN/USP)
      J01AA13 Eravacycline [DG:DG01199]
        D10369 Eravacycline (USAN/INN)
        D10421 Eravacycline dihydrochloride (USAN)
      J01AA14 Sarecycline [DG:DG01848]
        D10666 Sarecycline (USAN/INN)
        D10667 Sarecycline hydrochloride (USAN)
      J01AA15 Omadacycline [DG:DG01198]
        D09647 Omadacycline (USAN)
        D09940 Omadacycline tosylate (USAN)
      J01AA20 Combinations of tetracyclines
        D04775 Tetracycline hydrochloride and hydrocortisone acetate
        D04865 Tetracycline hydrochloride and Epidihydrocholesterin
      J01AA56 Oxytetracycline, combinations
  J01B AMPHENICOLS
    J01BA Amphenicols [DG:DG01576]
      J01BA01 Chloramphenicol [DG:DG00399]
        D00104 Chloramphenicol (JP19/USP/INN)
        D01072 Chloramphenicol palmitate (JP19/USP)
        D02185 Chloramphenicol sodium succinate (JP19/USP)
        D07674 Chloramphenicol stearate
        D07675 Chloramphenicol succinate
        D03461 Chloramphenicol pantothenate complex (USAN/INN)
      J01BA02 Thiamphenicol [DG:DG00516]
        D01407 Thiamphenicol (JAN/USAN/INN)
        D08582 Thiamphenicol glycinate acetylcysteinate
        D08583 Thiamphenicol aminoacetate hydrochloride (JAN)
      J01BA52 Thiamphenicol, combinations
  J01C BETA-LACTAM ANTIBACTERIALS, PENICILLINS
    J01CA Penicillins with extended spectrum [DG:DG01780]
      J01CA01 Ampicillin [DG:DG00517]
        D00204 Ampicillin (USP/INN)
        D01251 Ampicillin hydrate (JP19)
        D02119 Ampicillin sodium (JP19/USP)
        D07570 Ampicillin benzathine
      J01CA02 Pivampicillin [DG:DG00518]
        D08396 Pivampicillin (INN)
        D02508 Pivampicillin hydrochloride (USAN)
        D05520 Pivampicillin pamoate (USAN)
        D05521 Pivampicillin probenate (USAN)
      J01CA03 Carbenicillin [DG:DG00519]
        D07614 Carbenicillin (INN)
        D02190 Carbenicillin disodium (USP)
        D03387 Carbenicillin potassium (USAN)
      J01CA04 Amoxicillin [DG:DG00520]
        D07452 Amoxicillin (INN)
        D00229 Amoxicillin (USP)
        D02925 Amoxicillin sodium (USAN)
      J01CA05 Carindacillin [DG:DG00521]
        D07621 Carindacillin (INN)
        D01283 Carbenicillin indanyl sodium (USP)
      J01CA06 Bacampicillin [DG:DG00522]
        D07487 Bacampicillin (INN)
        D00927 Bacampicillin hydrochloride (JP19/USAN)
      J01CA07 Epicillin
        D04020 Epicillin (USAN/INN)
      J01CA08 Pivmecillinam [DG:DG00523]
        D02889 Pivmecillinam (INN)
        D01499 Pivmecillinam hydrochloride (JP19)
      J01CA09 Azlocillin [DG:DG00524]
        D02339 Azlocillin (USAN/INN)
        D03039 Azlocillin sodium
      J01CA10 Mezlocillin [DG:DG00525]
        D05021 Mezlocillin (USAN/INN)
        D02221 Mezlocillin sodium (JAN)
        D05022 Mezlocillin sodium (USP)
      J01CA11 Mecillinam
        D02888 Amdinocillin (USAN)
      J01CA12 Piperacillin [DG:DG00526]
        D08380 Piperacillin (INN)
        D00466 Piperacillin sodium (JP19/USP)
        D02251 Piperacillin (USP)
      J01CA13 Ticarcillin [DG:DG00527]
        D08593 Ticarcillin (INN)
        D02241 Ticarcillin disodium (USP)
        D06137 Ticarcillin cresyl sodium (USAN)
        D06138 Ticarcillin monosodium (USP)
      J01CA14 Metampicillin [DG:DG00528]
        D07234 Metampicillin (INN)
        D08191 Metampicillin sodium
      J01CA15 Talampicillin [DG:DG00529]
        D08557 Talampicillin (INN)
        D02201 Talampicillin hydrochloride (JP19/USAN)
      J01CA16 Sulbenicillin [DG:DG00530]
        D08534 Sulbenicillin (INN)
        D01489 Sulbenicillin sodium (JP19)
      J01CA17 Temocillin [DG:DG00531]
        D06064 Temocillin (USAN)
        D08567 Temocillin disodium salt
      J01CA18 Hetacillin [DG:DG00532]
        D01074 Hetacillin (USAN/INN)
        D02203 Hetacillin potassium (JAN/USAN)
      J01CA19 Aspoxicillin [DG:DG00533]
        D07469 Aspoxicillin (JAN/INN)
        D02504 Aspoxicillin hydrate (JP19)
      J01CA20 Combinations
      J01CA51 Ampicillin, combinations
        D02065 Ampicillin sodium and sulbactam sodium (JP19)
        D02136 Ampicillin and dicloxacillin sodium
        D02502 Ampicillin and cloxacillin
    J01CE Beta-lactamase sensitive penicillins [DG:DG01778]
      J01CE01 Benzylpenicillin [DG:DG00534]
        D02336 Benzylpenicillin (INN)
        D01053 Penicillin G potassium (USP)
        D02157 Penicillin G benzathine (USP)
        D02461 Penicillin G procaine (USP)
        D05408 Penicillin G sodium (USP)
        D07712 Clemizole penicillin (INN)
      J01CE02 Phenoxymethylpenicillin [DG:DG00535]
        D05411 Penicillin V (USP)
        D00497 Penicillin V potassium (USP)
        D02405 Penicillin V benzathine (USP)
        D02506 Phenoxymethylpenicillin benzathine (JAN)
        D05413 Penicillin V hydrabamine (USP)
        D08360 Phenoxymethylpenicillin calcium
      J01CE03 Propicillin [DG:DG00536]
        D08438 Propicillin (BAN)
        D01649 Propicillin potassium (JAN)
      J01CE04 Azidocillin [DG:DG00537]
        D07235 Azidocillin (INN)
        D07484 Azidocillin sodium salt
      J01CE05 Pheneticillin [DG:DG00538]
        D08350 Pheneticillin (INN)
        D01178 Phenethicillin potassium (JP19)
      J01CE06 Penamecillin
        D05406 Penamecillin (USAN/INN)
      J01CE07 Clometocillin [DG:DG00539]
        D07236 Clometocillin (INN)
        D07735 Clometocillin potassium
      J01CE08 Benzathine benzylpenicillin
        D02157 Penicillin G benzathine (USP)
      J01CE09 Procaine benzylpenicillin
      J01CE10 Benzathine phenoxymethylpenicillin
        D02506 Phenoxymethylpenicillin benzathine (JAN)
      J01CE30 Combinations
    J01CF Beta-lactamase resistant penicillins [DG:DG01779]
      J01CF01 Dicloxacillin [DG:DG00540]
        D02348 Dicloxacillin (USAN/INN)
        D02137 Dicloxacillin sodium (USP)
      J01CF02 Cloxacillin [DG:DG00541]
        D07733 Cloxacillin (INN)
        D02231 Cloxacillin sodium (USP)
        D03571 Cloxacillin benzathine (USP)
      J01CF03 Meticillin [DG:DG02500]
        C07177 Methicillin
        D02196 Methicillin sodium (USAN)
      J01CF04 Oxacillin [DG:DG00542]
        D08307 Oxacillin (INN)
        D00929 Oxacillin sodium (JAN/USP)
      J01CF05 Flucloxacillin [DG:DG00543]
        D04196 Floxacillin (USAN)
        D01249 Flucloxacillin sodium (JAN)
        D07965 Flucloxacillin sodium salt
        D08017 Flucloxacillin magnesium
      J01CF06 Nafcillin [DG:DG00544]
        D08242 Nafcillin (INN)
        D00928 Nafcillin sodium (USP)
    J01CG Beta-lactamase inhibitors [DG:DG01479]
      J01CG01 Sulbactam [DG:DG00545]
        D08533 Sulbactam (INN)
        D02223 Sulbactam sodium (JP19/USP)
        D03705 Sulbactam benzathine (USAN)
        D03706 Sulbactam pivoxil (USAN)
      J01CG02 Tazobactam [DG:DG00546]
        D00660 Tazobactam (JP19/USP/INN)
        D03707 Tazobactam sodium (JAN/USAN)
      J01CG30 Sulbactam and durlobactam
        D12605 Sulbactam and durlobactam
    J01CR Combinations of penicillins, incl. beta-lactamase inhibitors
      J01CR01 Ampicillin and beta-lactamase inhibitor
        D02065 Ampicillin sodium and sulbactam sodium (JP19)
      J01CR02 Amoxicillin and beta-lactamase inhibitor
        D00230 Amoxicillin and potassium clavulanate
        D06485 Amoxicillin hydrate and potassium clavulanate
      J01CR03 Ticarcillin and beta-lactamase inhibitor
        D02503 Clavulanic acid and ticarcillin
      J01CR04 Sultamicillin [DG:DG00547]
        D05972 Sultamicillin (USAN/INN)
        D01668 Sultamicillin tosilate hydrate (JP19)
      J01CR05 Piperacillin and beta-lactamase inhibitor
        D02505 Tazobactam and piperacillin (JP19)
      J01CR50 Combinations of penicillins
        D02136 Ampicillin and dicloxacillin sodium
        D02502 Ampicillin and cloxacillin
  J01D OTHER BETA-LACTAM ANTIBACTERIALS
    J01DB First-generation cephalosporins [DG:DG01774]
      J01DB01 Cefalexin [DG:DG00548]
        D00263 Cefalexin (JP19)
        D00906 Cephalexin (USP)
        D03438 Cephalexin hydrochloride (USP)
      J01DB02 Cefaloridine
        D01075 Cephaloridine (USAN)
      J01DB03 Cefalotin [DG:DG00549]
        D07635 Cefalotin (BAN)
        D00907 Cephalothin sodium (USP)
      J01DB04 Cefazolin [DG:DG00550]
        D02299 Cefazolin (USP)
        D00905 Cefazolin sodium (JP19/USP)
        D02226 Cefazolin sodium hydrate (JP19)
      J01DB05 Cefadroxil [DG:DG00551]
        D00257 Cefadroxil (JAN)
        D02353 Cefadroxil (USP)
      J01DB06 Cefazedone
        D07237 Cefazedone (INN)
      J01DB07 Cefatrizine [DG:DG00552]
        D02406 Cefatrizine (USAN)
        D02711 Propylene glycolate cefatrizine (JP19)
      J01DB08 Cefapirin [DG:DG00553]
        D07636 Cefapirin (BAN)
        D00908 Cephapirin sodium (USP)
        D07637 Cephapirin benzathine (USP)
      J01DB09 Cefradine
        D00264 Cephradine (USP)
      J01DB10 Cefacetrile [DG:DG00554]
        D07629 Cefacetrile (INN)
        D01262 Cephacetrile sodium (USAN)
      J01DB11 Cefroxadine [DG:DG00555]
        D01528 Cefroxadine (USAN)
        D05026 Cefroxadine hydrate (JP19)
      J01DB12 Ceftezole [DG:DG00556]
        D07656 Ceftezole (INN)
        D01517 Ceftezole sodium (JAN)
    J01DC Second-generation cephalosporins [DG:DG01775]
      J01DC01 Cefoxitin [DG:DG00557]
        D02345 Cefoxitin (USAN/INN)
        D00913 Cefoxitin sodium (JAN/USP)
      J01DC02 Cefuroxime [DG:DG00558]
        D00262 Cefuroxime (USAN/INN)
        D00914 Cefuroxime axetil (JP19/USP/INN)
        D00915 Cefuroxime sodium (JAN/USP)
        D03431 Cefuroxime pivoxetil (USAN)
      J01DC03 Cefamandole [DG:DG00559]
        D02344 Cefamandole (USAN/INN)
        D00909 Cefamandole nafate (USP)
        D02191 Cefamandole sodium (JAN)
      J01DC04 Cefaclor [DG:DG00560]
        D00256 Cefaclor (JP19)
        D02352 Cefaclor (USP)
      J01DC05 Cefotetan [DG:DG00561]
        D00260 Cefotetan (JP19/USP/INN)
        D02228 Cefotetan disodium (USP)
      J01DC06 Cefonicid [DG:DG00562]
        D07644 Cefonicid (INN)
        D00912 Cefonicid sodium (USP)
        D03426 Cefonicid monosodium (USAN)
      J01DC07 Cefotiam [DG:DG00563]
        D07648 Cefotiam (INN)
        D01415 Cefotiam hexetil hydrochloride (JP19)
        D01819 Cefotiam hydrochloride (JP19/USP)
      J01DC08 Loracarbef [DG:DG00564]
        D08143 Loracarbef (INN)
        D00916 Loracarbef (USP)
      J01DC09 Cefmetazole [DG:DG00565]
        D00910 Cefmetazole (USP/INN)
        D00911 Cefmetazole sodium (JP19/USP)
      J01DC10 Cefprozil [DG:DG00566]
        D07651 Cefprozil (INN)
        D00261 Cefprozil (USP)
      J01DC11 Ceforanide
        D00259 Ceforanide (USP/INN)
      J01DC12 Cefminox [DG:DG00567]
        D07642 Cefminox (INN)
        D01909 Cefminox sodium hydrate (JP19)
      J01DC13 Cefbuperazone [DG:DG00568]
        D03423 Cefbuperazone (USAN/INN)
        D01736 Cefbuperazone sodium (JP19)
      J01DC14 Flomoxef [DG:DG00569]
        D07963 Flomoxef (INN)
        D01473 Flomoxef sodium (JP19)
      J01DC52 Cefuroxime and beta-lactamase inhibitor
    J01DD Third-generation cephalosporins [DG:DG01776]
      J01DD01 Cefotaxime [DG:DG00570]
        D07647 Cefotaxime (INN)
        D00919 Cefotaxime sodium (JP19/USP)
      J01DD02 Ceftazidime [DG:DG00571]
        D07654 Ceftazidime (INN)
        D00921 Ceftazidime (USP)
      J01DD03 Cefsulodin [DG:DG00572]
        D07653 Cefsulodin (INN)
        D02005 Cefsulodin sodium (JP19/USAN)
      J01DD04 Ceftriaxone [DG:DG00573]
        D07659 Ceftriaxone (INN)
        D00924 Ceftriaxone sodium (USP)
      J01DD05 Cefmenoxime [DG:DG00574]
        D07641 Cefmenoxime (INN)
        D01739 Cefmenoxime hydrochloride (JP19/USP)
      J01DD06 Latamoxef [DG:DG00575]
        D08109 Latamoxef (INN)
        D02198 Moxalactam disodium (USAN)
      J01DD07 Ceftizoxime [DG:DG00576]
        D07658 Ceftizoxime (INN)
        D00923 Ceftizoxime sodium (JP19/USP)
        D09793 Ceftizoxime alapivoxil hydrochloride (JAN)
      J01DD08 Cefixime [DG:DG00577]
        D00258 Cefixime (INN)
        D07640 Cefixime (USP)
      J01DD09 Cefodizime [DG:DG00578]
        D07643 Cefodizime (INN)
        D01863 Cefodizime sodium (JP19)
      J01DD10 Cefetamet [DG:DG00579]
        D03424 Cefetamet (USAN/INN)
        D01629 Cefetamet pivoxil hydrochloride (JAN)
      J01DD11 Cefpiramide [DG:DG00580]
        D03428 Cefpiramide (USP/INN)
        D01904 Cefpiramide sodium (JP19/USAN)
      J01DD12 Cefoperazone [DG:DG00581]
        D07645 Cefoperazone (INN)
        D00918 Cefoperazone sodium (JP19/USP)
      J01DD13 Cefpodoxime [DG:DG00582]
        D07650 Cefpodoxime (INN)
        D00920 Cefpodoxime proxetil (JP19/USP)
      J01DD14 Ceftibuten [DG:DG00583]
        D00922 Ceftibuten (USAN/INN)
        D02121 Ceftibuten hydrate (JP19)
      J01DD15 Cefdinir [DG:DG03053]
        D00917 Cefdinir (JP19/USP/INN)
        D11571 Cefdinir monohydrate
      J01DD16 Cefditoren [DG:DG00584]
        D07639 Cefditoren (INN)
        D01628 Cefditoren pivoxil (JP19/USAN)
      J01DD17 Cefcapene [DG:DG00585]
        D07638 Cefcapene (INN)
        D01680 Cefcapene pivoxil hydrochloride hydrate (JP19)
      J01DD18 Cefteram [DG:DG01208]
        D07655 Cefteram (INN)
        D01686 Cefteram pivoxil (JP19)
      J01DD51 Cefotaxime and beta-lactamase inhibitor
      J01DD52 Ceftazidime and beta-lactamase inhibitor
        D10779 Ceftazidime and avibactam
      J01DD54 Ceftriaxone, combinations
      J01DD58 Cefixime and beta-lactamase inhibitor
      J01DD62 Cefoperazone and beta-lactamase inhibitor
        D08772 Cefoperazone sodium and sulbactam sodium (JP19)
      J01DD63 Ceftriaxone and beta-lactamase inhibitor
      J01DD64 Cefpodoxime and beta-lactamase inhibitor
    J01DE Fourth-generation cephalosporins [DG:DG01777]
      J01DE01 Cefepime [DG:DG00586]
        D02376 Cefepime (USAN/INN)
        D01157 Cefepime hydrochloride (USP)
      J01DE02 Cefpirome [DG:DG00587]
        D07649 Cefpirome (INN)
        D01401 Cefpirome sulfate (JP19/USAN)
      J01DE03 Cefozopran [DG:DG00588]
        D01052 Cefozopran (INN)
        D02233 Cefozopran hydrochloride (JP19)
      J01DE51 Cefepime and beta-lactamase inhibitor
        D12818 Cefepime hydrochloride and enmetazobactam
        D13313 Cefepime and zidebactam
    J01DF Monobactams [DG:DG01454]
      J01DF01 Aztreonam [DG:DG00589]
        D00240 Aztreonam (JP19/USP/INN)
        D06558 Aztreonam lysine (USAN)
      J01DF02 Carumonam [DG:DG00590]
        D07625 Carumonam (INN)
        D01560 Carumonam sodium (JP19/USAN)
      J01DF51 Aztreonam and beta-lactamase inhibitor
        D12889 Aztreonam and avibactam
    J01DH Carbapenems [DG:DG01458]
      J01DH02 Meropenem [DG:DG00591]
        D08185 Meropenem (INN)
        D02222 Meropenem (USP)
      J01DH03 Ertapenem [DG:DG00592]
        D07908 Ertapenem (INN)
        D04049 Ertapenem sodium (USAN)
      J01DH04 Doripenem [DG:DG00593]
        D03895 Doripenem (USAN/INN)
        D01836 Doripenem hydrate (JP19)
      J01DH05 Biapenem
        D01057 Biapenem (JAN/USAN/INN)
      J01DH06 Tebipenem pivoxil [DG:DG03012]
        D09598 Tebipenem pivoxil (JAN/USAN/INN)
        D11421 Tebipenem pivoxil hydrobromide (USAN)
      J01DH51 Imipenem and cilastatin
        D00344 Imipenem and cilastatin sodium (JP19)
      J01DH52 Meropenem and vaborbactam
        D11015 Meropenem and vaborbactam
      J01DH55 Panipenem and betamipron
        D02509 Panipenem and betamipron (JP19)
      J01DH56 Imipenem, cilastatin and relebactam
        D11621 Imipenem, cilastatin and relebactam
    J01DI Other cephalosporins and penems
      J01DI01 Ceftobiprole medocaril [DG:DG01209]
        D08886 Ceftobiprole medocaril sodium (USAN)
      J01DI02 Ceftaroline fosamil [DG:DG02569]
        D08884 Ceftaroline fosamil (USAN/INN)
      J01DI03 Faropenem [DG:DG00594]
        D01839 Faropenem sodium hydrate (JP19)
        D08919 Faropenem medoxomil (USAN)
      J01DI04 Cefiderocol [DG:DG02976]
        D11302 Cefiderocol (USAN)
        D11013 Cefiderocol sulfate tosylate (USAN)
      J01DI54 Ceftolozane and beta-lactamase inhibitor
        D10577 Ceftolozane sulfate and tazobactam sodium
      J01DI55 Sulopenem and probenecid
        D12976 Sulopenem etzadroxil and probenecid
  J01E SULFONAMIDES AND TRIMETHOPRIM
    J01EA Trimethoprim and derivatives [DG:DG01581]
      J01EA01 Trimethoprim [DG:DG00595]
        D00145 Trimethoprim (JAN/USP/INN)
        D06236 Trimethoprim sulfate (USP)
        D08644 Trimethoprim lactate
        D11085 Trimethoprim hydrochloride
      J01EA02 Brodimoprim
        D07238 Brodimoprim (INN)
      J01EA03 Iclaprim [DG:DG00596]
        D08337 Iclaprim (USAN/INN)
        D08563 Iclaprim mesylate (USAN)
    J01EB Short-acting sulfonamides [DG:DG01784]
      J01EB01 Sulfaisodimidine
        D01526 Sulfisomidine (JAN)
      J01EB02 Sulfamethizole
        D00870 Sulfamethizole (JP19/USP/INN)
      J01EB03 Sulfadimidine [DG:DG00597]
        D02436 Sulfamethazine (USP)
        D08539 Sulfadimidine sodium
      J01EB04 Sulfapyridine
        D02434 Sulfapyridine (USP/INN)
      J01EB05 Sulfafurazole [DG:DG00598]
        D00450 Sulfisoxazole (JP19/USP)
        D05956 Sulfisoxazole acetyl (USP)
        D05957 Sulfisoxazole diolamine (USAN)
      J01EB06 Sulfanilamide
        D08543 Sulfanilamide (INN)
      J01EB07 Sulfathiazole
        D01047 Sulfathiazole (USP/INN)
      J01EB08 Sulfathiourea
        D07239 Sulfathiourea (INN)
      J01EB20 Combinations
    J01EC Intermediate-acting sulfonamides [DG:DG01785]
      J01EC01 Sulfamethoxazole [DG:DG02848]
        D00447 Sulfamethoxazole (JP19/USP/INN)
        D01601 Acetylsulfamethoxazole (JAN)
      J01EC02 Sulfadiazine [DG:DG00599]
        D00587 Sulfadiazine (JAN/USP/INN)
        D05949 Sulfadiazine sodium (USP)
        D00433 Sulfadiazine, silver (USP)
      J01EC03 Sulfamoxole
        D02516 Sulfamoxole (USAN/INN)
      J01EC20 Combinations
    J01ED Long-acting sulfonamides [DG:DG01786]
      J01ED01 Sulfadimethoxine [DG:DG00600]
        D01142 Sulfadimethoxine (JAN/USP)
        D08538 Sulfadimethoxine sodium (USP)
      J01ED02 Sulfalene
        D01216 Sulfalene (USAN)
      J01ED03 Sulfametomidine
        D02450 Sulfametomidine (JAN)
      J01ED04 Sulfametoxydiazine
        D02517 Sulfameter (USAN)
      J01ED05 Sulfamethoxypyridazine [DG:DG00601]
        D02439 Sulfamethoxypyridazine (INN)
        D08540 Sulfamethoxypyridazine sodium salt
      J01ED06 Sulfaperin
        D07240 Sulfaperin (INN)
      J01ED07 Sulfamerazine
        D02435 Sulfamerazine (INN)
      J01ED08 Sulfaphenazole
        D01954 Sulfaphenazole (JAN/INN)
      J01ED09 Sulfamazone
        D07241 Sulfamazone (INN)
      J01ED20 Combinations
    J01EE Combinations of sulfonamides and trimethoprim, incl. derivatives
      J01EE01 Sulfamethoxazole and trimethoprim
        D00285 Co-Trimoxazole (BAN)
      J01EE02 Sulfadiazine and trimethoprim
      J01EE03 Sulfametrole and trimethoprim
      J01EE04 Sulfamoxole and trimethoprim
      J01EE05 Sulfadimidine and trimethoprim
      J01EE06 Sulfadiazine and tetroxoprim
      J01EE07 Sulfamerazine and trimethoprim
  J01F MACROLIDES, LINCOSAMIDES AND STREPTOGRAMINS
    J01FA Macrolides [DG:DG01551]
      J01FA01 Erythromycin [DG:DG00436]
        D00140 Erythromycin (JP19/USP/INN)
        D00851 Erythromycin estolate (USP)
        D01361 Erythromycin ethylsuccinate (JP19/USP)
        D02009 Erythromycin lactobionate (JP19/USP)
        D02184 Erythromycin stearate (JP19/USP)
        D02523 Erythromycin acistrate (USAN)
        D02524 Erythromycin gluceptate (USP)
        D02525 Erythromycin propionate (USAN)
        D04054 Erythromycin salnacedin (USAN)
        D07909 Erythromycin thiocyanate
        D07910 Erythromycin stinoprate (INN)
        D03098 Berythromycin (USAN/INN)
      J01FA02 Spiramycin [DG:DG00602]
        D05908 Spiramycin (JAN/USAN/INN)
        D02420 Acetylspiramycin (JP19)
        D08527 Spiramycin adipate
        D08528 Spiramycin embonate
      J01FA03 Midecamycin [DG:DG01903]
        D01339 Midecamycin (JP19/INN)
      J01FA05 Oleandomycin [DG:DG00603]
        C01946 Oleandomycin
        D02186 Oleandomycin phosphate (JAN)
      J01FA06 Roxithromycin
        D01710 Roxithromycin (JP19/USAN/INN)
      J01FA07 Josamycin [DG:DG00604]
        D01235 Josamycin (JP19/USAN/INN)
        D05351 Josamycin propionate (JP19)
      J01FA08 Troleandomycin
        D01322 Troleandomycin (USAN/INN)
      J01FA09 Clarithromycin [DG:DG00605]
        D00276 Clarithromycin (JP19/USP/INN)
        D07710 Clarithromycin lactobionate
      J01FA10 Azithromycin [DG:DG00606]
        D07486 Azithromycin (INN)
        D02134 Azithromycin hydrate (JP19)
        D06390 Azithromycin (USP)
      J01FA11 Miocamycin [DG:DG01903]
        D01636 Midecamycin acetate (JP19)
      J01FA12 Rokitamycin
        D01897 Rokitamycin (JAN/INN)
      J01FA13 Dirithromycin
        D03865 Dirithromycin (USP/INN)
      J01FA14 Flurithromycin
        D07242 Flurithromycin (INN)
      J01FA15 Telithromycin
        D01078 Telithromycin (JAN/USAN/INN)
      J01FA16 Solithromycin
        D09965 Solithromycin (JAN/USAN)
      J01FA17 Nafithromycin
        D13243 Nafithromycin (INN)
    J01FF Lincosamides [DG:DG01578]
      J01FF01 Clindamycin [DG:DG00435]
        D00277 Clindamycin (USAN/INN)
        D01073 Clindamycin phosphate (JP19/USP)
        D01990 Clindamycin palmitate hydrochloride (JAN/USP)
        D02132 Clindamycin hydrochloride (JP19/USP)
        D10531 Clindamycin phosphate hydrate (JAN)
      J01FF02 Lincomycin [DG:DG00607]
        D00223 Lincomycin (USAN/INN)
        D02346 Lincomycin hydrochloride hydrate (JP19/USP)
    J01FG Streptogramins
      J01FG01 Pristinamycin
        D06311 Virginiamycin (USAN/INN)
      J01FG02 Quinupristin/dalfopristin
        D00854 Quinupristin and dalfopristin
  J01G AMINOGLYCOSIDE ANTIBACTERIALS [DG:DG01447]
    J01GA Streptomycins
      J01GA01 Streptomycin [DG:DG00082]
        D08531 Streptomycin (INN)
        D01350 Streptomycin sulfate (JP19/USP)
      J01GA02 Streptoduocin
        D07432 Streptoduocin (BAN)
    J01GB Other aminoglycosides
      J01GB01 Tobramycin [DG:DG00608]
        D00063 Tobramycin (JP19/USP)
        D02542 Tobramycin sulfate (USP)
      J01GB03 Gentamicin [DG:DG00401]
        D08013 Gentamicin (BAN)
        D01063 Gentamicin sulfate (JP19/USP)
      J01GB04 Kanamycin [DG:DG00085]
        C00304 Kanamycin
        D00866 Kanamycin sulfate (USP)
        D03262 Kanamycin sulfate (JP19)
      J01GB05 Neomycin [DG:DG00003]
        D08260 Neomycin (INN)
        D01618 Neomycin sulfate (USP)
        D05141 Neomycin palmitate (USAN)
        D05142 Neomycin undecylenate (USAN)
      J01GB06 Amikacin [DG:DG00403]
        D02543 Amikacin (USP/INN)
        D00865 Amikacin sulfate (JP19/USP)
      J01GB07 Netilmicin [DG:DG00609]
        D08268 Netilmicin (INN)
        D00867 Netilmicin sulfate (JAN/USP)
      J01GB08 Sisomicin [DG:DG00610]
        D02544 Sisomicin (USAN/INN)
        D02181 Sisomicin sulfate (JAN/USP)
      J01GB09 Dibekacin [DG:DG00611]
        D07811 Dibekacin (INN)
        D01753 Dibekacin sulfate (JP19)
      J01GB10 Ribostamycin [DG:DG00612]
        D08478 Ribostamycin (INN)
        D02209 Ribostamycin sulfate (JP19)
      J01GB11 Isepamicin [DG:DG00613]
        D02545 Isepamicin (USAN/INN)
        D01826 Isepamicin sulfate (JP19)
      J01GB12 Arbekacin [DG:DG00614]
        D07462 Arbekacin (INN)
        D01523 Arbekacin sulfate (JP19)
      J01GB13 Bekanamycin [DG:DG00615]
        D07497 Bekanamycin (INN)
        D01868 Bekanamycin sulfate (JP19)
      J01GB14 Plazomicin [DG:DG01833]
        D10151 Plazomicin (USAN)
        D10655 Plazomicin sulfate (USAN)
  J01M QUINOLONE ANTIBACTERIALS [DG:DG01550]
    J01MA Fluoroquinolones [DG:DG01549]
      J01MA01 Ofloxacin [DG:DG00616]
        D00453 Ofloxacin (JP19/USP/INN)
        D08291 Ofloxacin hydrochloride
      J01MA02 Ciprofloxacin [DG:DG00617]
        D00186 Ciprofloxacin (JP19/USP/INN)
        D02216 Ciprofloxacin hydrochloride (USP)
        D07702 Ciprofloxacin lactate
        D10822 Ciprofloxacin hydrate (JAN)
      J01MA03 Pefloxacin [DG:DG00618]
        D02306 Pefloxacin (USAN/INN)
        D02307 Pefloxacin mesylate (USAN)
      J01MA04 Enoxacin [DG:DG00619]
        D00310 Enoxacin (USAN/INN)
        D05461 Enoxacin hydrate (JP19)
      J01MA05 Temafloxacin
        D02469 Temafloxacin hydrochloride (JAN/USAN)
      J01MA06 Norfloxacin [DG:DG00620]
        D00210 Norfloxacin (JP19/USP/INN)
        D08287 Norfloxacin nicotinate
      J01MA07 Lomefloxacin [DG:DG00621]
        D02318 Lomefloxacin (USAN)
        D00873 Lomefloxacin hydrochloride (JAN/USAN)
        D02541 Lomefloxacin mesylate (USAN)
      J01MA08 Fleroxacin
        D01716 Fleroxacin (JAN/USAN/INN)
      J01MA09 Sparfloxacin
        D00590 Sparfloxacin (JAN/USAN/INN)
      J01MA10 Rufloxacin [DG:DG00622]
        D02474 Rufloxacin (INN)
        D08496 Rufloxacin hydrochloride
      J01MA11 Grepafloxacin [DG:DG00623]
        C11368 Grepafloxacin
        D02178 Grepafloxacin hydrochloride (JAN/USAN)
      J01MA12 Levofloxacin [DG:DG00624]
        D08120 Levofloxacin (INN)
        D00588 Levofloxacin (USP)
      J01MA13 Trovafloxacin [DG:DG00625]
        D08654 Trovafloxacin (INN)
        D02123 Trovafloxacin mesylate (USAN)
      J01MA14 Moxifloxacin [DG:DG00626]
        D08237 Moxifloxacin (INN)
        D00874 Moxifloxacin hydrochloride (JAN/USP)
        D11618 Moxifloxacin hydrochloride monohydrate
      J01MA15 Gemifloxacin [DG:DG00627]
        D08012 Gemifloxacin (INN)
        D02471 Gemifloxacin mesylate (USAN)
      J01MA16 Gatifloxacin [DG:DG00628]
        D08011 Gatifloxacin (INN)
        D00589 Gatifloxacin (USAN)
      J01MA17 Prulifloxacin
        D01144 Prulifloxacin (JAN/INN)
      J01MA18 Pazufloxacin [DG:DG00629]
        D01153 Pazufloxacin (JAN/INN)
        D05382 Pazufloxacin mesilate (JP19)
      J01MA19 Garenoxacin
        D02540 Garenoxacin mesylate (USAN)
      J01MA21 Sitafloxacin
        D02475 Sitafloxacin (USAN)
      J01MA22 Tosufloxacin [DG:DG01217]
        D02317 Tosufloxacin (USAN)
        D01996 Tosufloxacin tosylate hydrate (JP19)
      J01MA23 Delafloxacin [DG:DG01215]
        D09330 Delafloxacin (USAN)
        D09331 Delafloxacin meglumine (USAN)
      J01MA24 Levonadifloxacin
        D11933 Levonadifloxacin (INN)
      J01MA25 Lascufloxacin
        D10772 Lascufloxacin hydrochloride (JAN)
    J01MB Other quinolones
      J01MB01 Rosoxacin
        D02305 Rosoxacin (USAN/INN)
      J01MB02 Nalidixic acid [DG:DG00630]
        D00183 Nalidixic acid (JP19/USP/INN)
        D05110 Nalidixate sodium (USAN)
      J01MB03 Piromidic acid
        D01431 Piromidic acid (JAN/INN)
      J01MB04 Pipemidic acid [DG:DG00631]
        D08379 Pipemidic acid (INN)
        D01531 Pipemidic acid hydrate (JP19)
      J01MB05 Oxolinic acid
        D02301 Oxolinic acid (USAN/INN)
      J01MB06 Cinoxacin
        D00872 Cinoxacin (JP19/USP/INN)
      J01MB07 Flumequine
        D02302 Flumequine (USAN/INN)
      J01MB08 Nemonoxacin
  J01R COMBINATIONS OF ANTIBACTERIALS
    J01RA Combinations of antibacterials
      J01RA01 Penicillins, combinations with other antibacterials
        D00230 Amoxicillin and potassium clavulanate
        D02065 Ampicillin sodium and sulbactam sodium (JP19)
        D02136 Ampicillin and dicloxacillin sodium
        D02502 Ampicillin and cloxacillin
        D02503 Clavulanic acid and ticarcillin
        D02505 Tazobactam and piperacillin (JP19)
        D06485 Amoxicillin hydrate and potassium clavulanate
        D08774 Amoxicillin hydrate, clarithromycin and lansoprazole
        D09742 Lansoprazole, amoxicillin hydrate and metronidazole
      J01RA02 Sulfonamides, combinations with other antibacterials (excl. trimethoprim)
      J01RA03 Cefuroxime and metronidazole
      J01RA04 Spiramycin and metronidazole
      J01RA05 Levofloxacin and ornidazole
      J01RA06 Cefepime and amikacin
      J01RA07 Azithromycin, fluconazole and secnidazole
      J01RA08 Tetracycline and oleandomycin
      J01RA09 Ofloxacin and ornidazole
      J01RA10 Ciprofloxacin and metronidazole
      J01RA11 Ciprofloxacin and tinidazole
      J01RA12 Ciprofloxacin and ornidazole
      J01RA13 Norfloxacin and tinidazole
      J01RA14 Norfloxacin and metronidazole
      J01RA15 Cefixime and ornidazole
      J01RA16 Cefixime and azithromycin
      J01RA17 Ofloxacin and nitazoxanide
      J01RA18 Ofloxacin and tinidazole
      J01RA19 Tetracycline and nystatin
  J01X OTHER ANTIBACTERIALS
    J01XA Glycopeptide antibacterials [DG:DG01580]
      J01XA01 Vancomycin [DG:DG00086]
        D00212 Vancomycin (USP)
        D00926 Vancomycin hydrochloride (JP19/USP)
      J01XA02 Teicoplanin
        D02142 Teicoplanin (JP19/USAN/INN)
      J01XA03 Telavancin
        D06057 Telavancin hydrochloride (USAN)
      J01XA04 Dalbavancin [DG:DG03372]
        D03640 Dalbavancin (USAN/INN)
        D13218 Dalbavancin hydrochloride
      J01XA05 Oritavancin [DG:DG00632]
        C12034 Chlorobiphenyl-chloroeremomycin
        D05271 Oritavancin diphosphate (USAN)
    J01XB Polymyxins
      J01XB01 Colistin [DG:DG00087]
        D07746 Colistin (INN)
        D02049 Colistimethate sodium (USP)
        D02138 Colistin sulfate (JP19/USP)
      J01XB02 Polymyxin B [DG:DG00083]
        D08401 Polymyxin B (INN)
        D01066 Polymyxin B sulfate (USP/INN)
    J01XC Steroid antibacterials
      J01XC01 Fusidic acid [DG:DG00398]
        D04281 Fusidic acid (USAN/INN)
        D00213 Fusidate sodium (USAN)
        D08000 Diethanolamine fusidate
        D08003 Fusidic acid hemihydrate
    J01XD Imidazole derivatives
      J01XD01 Metronidazole [DG:DG00006]
        D00409 Metronidazole (JP19/USP/INN)
        D05016 Metronidazole hydrochloride (USAN)
        D05017 Metronidazole phosphate (USAN)
        D08214 Metronidazole benzoate (USP)
      J01XD02 Tinidazole
        D01426 Tinidazole (JP19/USP/INN)
      J01XD03 Ornidazole
        D05274 Ornidazole (USAN/INN)
    J01XE Nitrofuran derivatives [DG:DG01552]
      J01XE01 Nitrofurantoin
        D00439 Nitrofurantoin (JAN/USP/INN)
      J01XE02 Nifurtoinol
        D07243 Nifurtoinol (INN)
      J01XE03 Furazidin
        D07998 Furazidin
      J01XE51 Nitrofurantoin, combinations
    J01XX Other antibacterials
      J01XX01 Fosfomycin [DG:DG00633]
        D04253 Fosfomycin (USAN/INN)
        D00925 Fosfomycin tromethamine (USP)
        D02187 Fosfomycin calcium hydrate (JP19)
        D02188 Fosfomycin sodium (JP19)
        D07995 Fosfomycin calcium
      J01XX02 Xibornol
        D07433 Xibornol (INN)
      J01XX03 Clofoctol
        D07244 Clofoctol (INN)
      J01XX04 Spectinomycin [DG:DG00634]
        D08526 Spectinomycin (INN)
        D00869 Spectinomycin hydrochloride (USP)
      J01XX05 Methenamine [DG:DG00635]
        D00393 Methenamine (USP/INN)
        D00855 Methenamine hippurate (JAN/USP)
        D00856 Methenamine mandelate (USP)
        D08199 Methenamine sulfosalicylate
      J01XX06 Mandelic acid [DG:DG00185]
        C01983 (R)-Mandelate
        C01984 (S)-Mandelate
      J01XX07 Nitroxoline
        D07245 Nitroxoline (INN)
      J01XX08 Linezolid
        D00947 Linezolid (JAN/USAN/INN)
      J01XX09 Daptomycin
        D01080 Daptomycin (JAN/USAN/INN)
      J01XX10 Bacitracin [DG:DG00400]
        D00128 Bacitracin (JP19/USP/INN)
        D03047 Bacitracin methylenedisalicylate (USP)
        D03048 Bacitracin zinc (USP)
      J01XX11 Tedizolid [DG:DG01442]
        D09685 Tedizolid (USAN/INN)
        D09686 Tedizolid phosphate (JAN/USAN)
      J01XX12 Lefamulin [DG:DG03066]
        D11631 Lefamulin (USAN/INN)
        D11632 Lefamulin acetate (USAN)
      J01XX13 Gepotidacin [DG:DG01998]
        D10878 Gepotidacin (USAN/INN)
        D10879 Gepotidacin mesylate (USAN)
J02 ANTIMYCOTICS FOR SYSTEMIC USE
  J02A ANTIMYCOTICS FOR SYSTEMIC USE
    J02AA Antibiotics
      J02AA01 Amphotericin B
        D00203 Amphotericin B (JP19/USP/INN)
      J02AA02 Hachimycin
        D02143 Trichomycin (JP19)
    J02AB Imidazole derivatives
      J02AB01 Miconazole [DG:DG00004]
        D00416 Miconazole (JP19/USP/INN)
        D00882 Miconazole nitrate (JP19/USP)
      J02AB02 Ketoconazole
        D00351 Ketoconazole (JP19/USP)
